P4HA1
Organism: Homo sapiens

Complexes listed under this subunit:
- P4HA1 x2 [PDB; PDB:1tjc, PDB:4bt8, PDB:2yq8, PDB:4bt9, PDB:4bta]